# Deleted entry
EC 1.2.1.40
Class: Oxidoreductases > Acting on the aldehyde or oxo group of donors > With NAD+ or NADP+ as acceptor

[Comment]
  Deleted entry: 3alpha,7alpha,12alpha-trihydroxycholestan-26-al 26-oxidoreductase. The activity is part of EC 1.14.13.15, cholestanetriol 26-monooxygenase

[History]
  EC 1.2.1.40 created 1976, deleted 2012
